Caption: AhR—dependent pro-tumorigenic activity of TRP metabolites. AhR—aryl hydrocarbon receptor; Akt—protein kinase B; AQP4—aquaporin 4; EMT—epithelial-to-mesenchymal transition; IL-6—interleukin 6; KYN—kynurenine; KYNA—kynurenic acid; p27-tumor suppressor; MMPs—metalloproteinases; STAT3—signal transducer and activator of transcription 3.
Paper: Not Only Immune Escape—The Confusing Role of the TRP Metabolic Pathway in Carcinogenesis. Iwona Kwiatkowska, et al. Cancers (Basel). 2021 Jun;13(11):2667. PMC8198784, F2
Pathway figure: Not Only Immune Escape—The Confusing Role of the TRP Metabolic Pathway in Carcinogenesis
